Proposed ferulic acid biosynthetic pathway starting with L-tyrosine
Artificial biosynthesis of phenylpropanoic acids in a tyrosine overproducing Escherichia coli strain. Sun-Young Kang, et al. Microb Cell Fact. 2012;11:153-153. PMC3554431, F1

Proposed ferulic acid biosynthetic pathway starting with L-tyrosine. TAL, tyrosine ammonia lyase; Sam5, 4-coumarate hydroxylase; COM, caffeic acid methyltransferase.
